Category: Chylomicron
Organism: Homo sapiens
Source: UniProt keyword, keyword

Members (9):
- APOA4, APOA5, APOB, APOBR, APOC2, APOC3, APOE, LPL, LSR